Organism: Homo sapiens
EC: 2.1.1.49; 2.1.1.96

Reactions catalysed
Serotonin + S-Adenosylmethionine => N-Methylserotonin + S-Adenosylhomocysteine
Tryptamine + S-Adenosylmethionine => N-Methyltryptamine + S-Adenosylhomocysteine
Dimethyl selenide <=> Trimethylselenonium

Function
Functions as thioether S-methyltransferase and is active with a variety of thioethers and the corresponding selenium and tellurium compounds, including 3-methylthiopropionaldehyde, dimethyl selenide, dimethyl telluride, 2-methylthioethylamine, 2-methylthioethanol, methyl-n-propyl sulfide and diethyl sulfide. Plays an important role in the detoxification of selenium compounds (By similarity). Catalyzes the N-methylation of tryptamine and structurally related compounds.

Enzyme or complex: Indolethylamine N-methyltransferase (INMT, UniProt O95050)